Rho associated coiled-coil containing protein kinase 2
Class: enzyme
Family: Rho kinase
Genes: human ROCK2; mouse Rock2; rat Rock2

Ligands:
1. Approved drug: belumosudil (inhibitor, inhibition, selective; pIC50 7.0; human; PMID 18832915)
2. Approved drug: fasudil (inhibitor, inhibition; pKi 6.6; human; PMID 19597037)
3. Approved drug: fasudil (inhibitor, inhibition; pIC50 5.9-5.9; human; PMID 21145740, 19597037)
4. Approved drug: netarsudil (inhibitor, inhibition; pIC50 7.9; human; PMID 31330446)
5. Approved drug: netarsudil (inhibitor, inhibition; pKi 8.7; human; PMID 27072905)
6. Approved drug: ripasudil (inhibitor, inhibition; pIC50 7.7; human; PMID 24502505)
7. GSK269962A (inhibitor, inhibition; pIC50 8.4; human; PMID 17018693)
8. HSD1590 (inhibitor, inhibition; pIC50 9.3; human; PMID 31330446)
9. HSD1590 (inhibitor, inhibition; pKd 7.9; human; PMID 31330446)
10. RKI-1447 (inhibitor, inhibition; pIC50 9.0; human; PMID 23275831)
11. ROCK inhibitor 3 (inhibitor, inhibition; pIC50 8.1; human; PMID 30753868)
12. Rho kinase inhibitor IV (inhibitor, inhibition; pIC50 7.9; human; PMID 16213195)
13. SAR407899 (inhibitor, inhibition; pIC50 7.0; human; PMID 19597037)
14. SAR407899 (inhibitor, inhibition; pKi 7.4; rat; PMID 19597037)
15. SAR407899 (inhibitor, inhibition; pKi 7.4; human; PMID 19597037)
16. compound 11d [DOI: 10.1039/c0md00194e] (inhibitor, inhibition; pIC50 9.0; human)
17. compound 22 [PMID: 20462760] (inhibitor, inhibition; pIC50 7.7; human; PMID 20462760)
18. compound 23 [PMID: 35816678] (inhibitor, inhibition, selective; pIC50 8.5; human; PMID 35816678)
19. compound 32 [PMID: 20471253] (inhibitor, inhibition; pIC50 8.4; human; PMID 20471253)
20. compound 35 [PMID: 20684608] (inhibitor, inhibition; pIC50 9.0; human; PMID 20684608)
21. compound 8 [PMID: 25898023] (inhibitor, inhibition, selective; pIC50 9.0; human; PMID 25898023)
22. cortistatin A (inhibitor, inhibition; pKd 6.7; human; PMID 19844931)
23. fimosudil (inhibitor, inhibition, selective; pIC50 8.0; human; PMID 41794026)
24. ninvosudil (inhibitor, inhibition; pIC50 6.3-7.2; human; PMID 20462760, 19597037)
25. ninvosudil (inhibitor, inhibition; pKi 6.8-6.9; human; PMID 9353125, 19597037)
26. sovesudil (inhibitor, inhibition; pIC50 8.3; human; PMID 24119557)
27. verosudil (inhibitor, inhibition; human; PMID 21794845)
28. zelasudil (inhibitor, inhibition; pIC50 6.5; human)
29. zilemaltib (inhibitor, inhibition, selective; pIC50 8.0; human; PMID 41794026)